Left side:
- perillyl aldehyde: CHEBI:15421; formula C10H14O, charge 0; SMILES C=C(C)C1CC=C(C=O)CC1
- NAD(+) [NAD(1−)]: CHEBI:57540; formula C21H26N7O14P2, charge -1; SMILES NC(=O)c1ccc[n+]([C@@H]2O[C@H](COP(=O)([O-])OP(=O)([O-])OC[C@H]3O[C@@H](n4cnc5c(N)ncnc54)[C@H](O)[C@@H]3O)[C@@H](O)[C@H]2O)c1
- H2O [water]: CHEBI:15377; formula H2O, charge 0; SMILES O
Right side:
- perillate: CHEBI:62641; formula C10H13O2, charge -1; SMILES C=C(C)C1CC=C(C(=O)[O-])CC1
- NADH [NADH(2−)]: CHEBI:57945; formula C21H27N7O14P2, charge -2; SMILES NC(=O)C1=CN([C@@H]2O[C@H](COP(=O)([O-])OP(=O)([O-])OC[C@H]3O[C@@H](n4cnc5c(N)ncnc54)[C@H](O)[C@@H]3O)[C@@H](O)[C@H]2O)C=CC1
- 2 x H(+) [hydron]: CHEBI:15378; formula H, charge 1; SMILES [H+]
Reaction SMILES (left to right): [H]C(=O)C1=CCC(C(=C)C)CC1.NC(=O)C1=CC=C[N+]([C@@H]2O[C@H](COP(=O)([O-])OP(=O)([O-])OC[C@H]3O[C@@H](N4C=NC5=C4N=CN=C5N)[C@H](O)[C@@H]3O)[C@@H](O)[C@H]2O)=C1.[H]O[H]>>C=C(C)C1CC=C(C(=O)[O-])CC1.NC(=O)C1=CN([C@@H]2O[C@H](COP(=O)([O-])OP(=O)([O-])OC[C@H]3O[C@@H](N4C=NC5=C4N=CN=C5N)[C@H](O)[C@@H]3O)[C@@H](O)[C@H]2O)C=CC1.[H+].[H+]
Status: approved, chemically balanced.

Enzymes curated in Swiss-Prot (1 proteins, 1 organisms):
- Castellaniella defragrans (strain DSM 12143 / CCUG 39792 / 65Phen) (Alcaligenes defragrans): geoB, Geranial dehydrogenase (H1ZV37; physiological direction left-to-right; curator inference; PMID:24952578)

Literature: PMID:24952578

These participants make up RHEA:31299: perillyl aldehyde + NAD(+) + H2O = perillate + NADH + 2 H(+)
Gene Ontology function: GO:0004029 aldehyde dehydrogenase (NAD+) activity
Cross-references: MetaCyc RXN-14280; KEGG R06366
Specific form of: an aldehyde + NAD(+) + H2O = a carboxylate + NADH + 2 H(+) (RHEA:16185)
